MNXR190476: 6-mercaptopurine phosphoribosyltransferase

Reaction: 5-phospho-alpha-D-ribose 1-diphosphate (MNXM1104453) + mercaptopurine (MNXM1156) = diphosphate (MNXM11) + 6-thio-IMP (MNXM3196)
Mass and charge balanced.
Compounds:
- 5-phospho-alpha-D-ribose 1-diphosphate (MNXM1104453; chebi:58017), C5H8O14P3, charge -5, SMILES O=P([O-])([O-])OC[C@H]1O[C@H](OP(=O)([O-])OP(=O)([O-])[O-])[C@H](O)[C@@H]1O
- mercaptopurine (MNXM1156; chebi:50667), C5H4N4S, charge 0, SMILES S=C1NC=NC2=C1NC=N2
- diphosphate (MNXM11; chebi:33019), HO7P2, charge -3, SMILES [H]OP(=O)([O-])OP(=O)([O-])[O-]
- 6-thio-IMP (MNXM3196; chebi:145875), C10H11N4O7PS, charge -2, SMILES O=P([O-])([O-])OC[C@H]1O[C@@H](N2C=NC3=C2N=CNC3=S)[C@H](O)[C@@H]1O
EC numbers: 2.4.2.8 (hypoxanthine phosphoribosyltransferase)

The same reaction in each source database:
- BiGG 6MPURPRT (6-mercaptopurine phosphoribosyltransferase): Diphosphate + 6-Thioinosine-5'-monophosphate = 5-Phospho-alpha-D-ribose 1-diphosphate + 6-Mercaptopurine
- KEGG R08237 (6-thioinosine 5'-monophosphate:diphosphate phospho-D-ribosyltransferase): 6-Mercaptopurine + 5-Phospho-alpha-D-ribose 1-diphosphate <=> 6-Thioinosine-5'-monophosphate + Diphosphate
- ModelSEED rxn11765 (6-thioinosine 5'-monophosphate:diphosphate phospho-D-ribosyltransferase; 6-thioinosine 5'-monophosphate:diphosphate; R08237; phospho-D-ribosyltransferase): PRPP + Mercaptopurine = PPi + H+ + 6-Thioinosine 5'-monophosphate
- ModelSEED rxn39891 (6-thioinosine 5'-monophosphate:diphosphate phospho-D-ribosyltransferase): PRPP + Thiopurine = PPi + H+ + 6-Thioinosine 5'-monophosphate
